PhoPR two-component signal transduction pathway

Organism: Bacillus subtilis 168
Source: BsubCyc 2.6

Reactions in order:
1. phoR (BSU29100) product [cell envelope (sensu Gram-positive Bacteria)] + phoP (BSU29110) product => phoR (BSU29100) product [cell envelope (sensu Gram-positive Bacteria)] + phoP (BSU29110) product (RXN8J2-10)
   no enzyme is linked to this step in the database
2. phoR (BSU29100) product + ATP => phoR (BSU29100) product + ADP (RXN8J2-11)
   no enzyme is linked to this step in the database

Genes (2): phoP, phoR

Identifier: PWY8J2-3
Pathway class: Signal transduction pathways
Evidence: computational, experimental
